BioModels BIOMD0000000387: Arnold2011_Damour2007_RuBisCO-CalvinCycle

Organism: Viridiplantae
Publication: PMID 22001849
Annotated as: GO:0019253

This model is from the article:
A quantitative comparison of Calvin–Benson cycle models
Anne Arnold, Zoran Nikoloski Trends in Plant Science 2011 Oct 14. 22001849 ,
Abstract:
The Calvin-Benson cycle (CBC) provides the precursors for biomass synthesis necessary for plant growth. The dynamic behavior and yield of the CBC depend on the environmental conditions and regulation of the cellular state. Accurate quantitative models hold the promise of identifying the key determinants of the tightly regulated CBC function and their effects on the responses in future climates. We provide an integrative analysis of the largest compendium of existing models for photosynthetic processes. Based on the proposed ranking, our framework facilitates the discovery of best-performing models with regard to metabolomics data and of candidates for metabolic engineering.
Note: Model of the Calvin cycle with focus on the RuBisCO reaction by Damour and Urban (2007, [for PDF click here] ).
The parameter values are partly taken from Farquhar et al. (1980, DOI:10.1007/BF00386231 ) and Urban et al. (2003, DOI:10.1093/treephys/23.5.289 ). The initial metabolite values are chosen from the data set of Zhu et al. (2007, DOI:10.1104/pp.107.103713 ). A detailed description of all modifications is given in the model described by Arnold and Nikoloski (2011, PMID:22001849 .

Compartments: chloroplast (size 1)

Species
- RuBP: initial 2; fixed; CHEBI:16710
- PGA: initial 2.4; CHEBI:17050
- NADPH: initial 0.21; CHEBI:16474
- CO2: initial 24.5; fixed; CHEBI:16526. [Pa]
- O2: initial 21000; fixed; CHEBI:15379. [Pa]
- NADP: initial 0.29; fixed; CHEBI:25523
- starch: initial 0.5; fixed; CHEBI:28017. [g/m²]

Reactions
1. PGA production - v_c: RuBP + CO2 + 2 NADPH => 2 PGA
   modifier: O2
   rate = chloroplast * carboxylation(Vc, Vj, Vp)
2. PGA production - v_o: RuBP + O2 + 2 NADPH => 1.5 PGA
   modifier: CO2
   rate = chloroplast * oxygenation(phi, Vc, Vj, Vp)
3. PGA consumption: PGA => RuBP
   modifier: NADPH (raises the rate)
   rate = chloroplast * PGA_consumption(PGA, Rp, NADPH, Nt, Vcmax)
4. NADPH production: NADP => NADPH
   rate = chloroplast * NADPH_production(J, NADP, Nt)

Rules and equations
- Gamma = O2 / (2 * exp(-7.458 + 37830 / (8.3143 * 298.15)))
- Cst = exp((-0.0398) * starch * a)
- phi = 0.21 * O2 / Ko / (CO2 / Kc)
- Vc = Vcmax * CO2 / ((1 + O2 / Ko) * (CO2 + Kc))
- Vp = 3 * TPU / (1 - Gamma / CO2)
- NADP = Nt - NADPH
- J = Cst * alpha * 0.9 * Q / sqrt(1 + (alpha * 0.9 * Q / Jmax)^2) / (65 * 0.5)
- Vj = J / 4 * CO2 / (CO2 + 2 * Gamma)

Functions
- oxygenation(phi, Vc, Vj, Vp) = phi * ((Vc + Vj - abs(Vc - Vj)) / 2 + Vp - abs((Vc + Vj - abs(Vc - Vj)) / 2 - Vp)) / 2
- carboxylation(Vc, Vj, Vp) = ((Vc + Vj - abs(Vc - Vj)) / 2 + Vp - abs((Vc + Vj - abs(Vc - Vj)) / 2 - Vp)) / 2
- NADPH_production(j, S1, Nt) = j / 2 * S1 / Nt
- PGA_consumption(S1, Rp, R, Nt, Vc) = S1 / Rp * R / Nt * Vc

Parameters
Rp = 3.2; Nt = 0.5; alpha = 0.24; Jmax = 142.047; Q = 1000; Vcmax = 1.91141; Kc = 26.7125; Ko = 187891; TPU = 0.259028; a = 0.0434